Compound: 6-Oxochelerythrine
KEGG compound C12225
Also called: Oxychelerythrine; 1,2-Dimethoxy-12-methyl-(1,3)benzodioxolo(5,6-c)phenanthridin-13(12H)-one

## Properties
  Formula: C21H17NO5
  Exact mass: 363.1107
  Mol weight: 363.36

## Cross-references
  CAS: 28342-33-8
  PubChem: 14370
  KNApSAcK: C00044274
  NIKKAJI: J663.276I
